Selenocysteinyl-tRNA(Sec) biosynthesis in Bradyrhizobium sp. (strain BTAi1 / ATCC BAA-1182)

Class: Aminoacyl-tRNA biosynthesis

Sub-pathway: L-seryl-tRNA(Sec) from L-serine and tRNA(Sec)
Step 1 of 1: Serine--tRNA ligase, gene serS (BBta_4414), UniProt A5EJV9, EC 6.1.1.11
  tRNA(Ser) + L-serine + ATP = L-seryl-tRNA(Ser) + AMP + diphosphate + H(+) [RHEA:12292]
  tRNA(Sec) + L-serine + ATP = L-seryl-tRNA(Sec) + AMP + diphosphate + H(+) [RHEA:42580]
  Location: Cytoplasm
  Evidence for the pathway: by sequence model
